MNXR117277: reaction in the MetaNetX namespace

Reaction: dTDP-beta-L-digitoxose + Jadomycin A = dTDP + H(+) + Jadomycin B
Mass and charge balanced.
Compounds:
- dTDP-beta-L-digitoxose (MNXM1100901; metacycM:CPD-17506), C16H24N2O14P2, charge -2, SMILES CC1=CN([C@H]2C[C@H](O)[C@@H](COP(=O)([O-])OP(=O)([O-])O[C@@H]3C[C@@H](O)[C@@H](O)[C@H](C)O3)O2)C(=O)NC1=O
- Jadomycin A (MNXM739953; keggC:C18680), C24H21NO6, charge 0, SMILES CC[C@H](C)[C@H]1C(=O)O[C@H]2C3=C(C(O)=CC(C)=C3)C3=C(C(=O)C4=C(O)C=CC=C4C3=O)N12
- dTDP (MNXM152; chebi:58369), C10H13N2O11P2, charge -3, SMILES CC1=CN([C@H]2C[C@H](O)[C@@H](COP(=O)([O-])OP(=O)([O-])[O-])O2)C(=O)NC1=O
- H(+) (MNXM1; mnx:PROTON), H, charge 1, SMILES [H+]
- Jadomycin B (MNXM738469; keggC:C12395), C30H31NO9, charge 0, SMILES CC[C@H](C)[C@H]1C(=O)O[C@H]2C3=C(C(O)=CC(C)=C3)C3=C(C(=O)C4=C(O[C@H]5C[C@@H](O)[C@@H](O)[C@H](C)O5)C=CC=C4C3=O)N12
EC numbers: 2.3.1

The same reaction in each source database:
- MetaCyc RXN-11995: dTDP-beta-L-digitoxose + (3aS)-jadomycin A => (3aS)-jadomycin B + dTDP + H+
- ModelSEED rxn46065: Jadomycin A + dTDP-beta-L-digitoxose = dTDP + Jadomycin B
